5-Phospho-D-Ribosyl-Glycinemide (cpd29966) in ModelSEED biochemistry

Formed in:
- ATP + Glycine + 5-Phosphoribosylamine <=> ADP + Phosphate + 5-Phospho-D-Ribosyl-Glycinemide (rxn34052, EC 6.3.4.13)
Consumed in:
- 10-Formyltetrahydrofolate + 5-Phospho-D-Ribosyl-Glycinemide <=> Tetrahydrofolate + N-Formyl-GAR (rxn34054)